C5-Branched dibasic acid metabolism in Saccharomyces cerevisiae S288C
Subsystem of Dikicioglu2018 - Genome-scale metabolic model of Saccharomyces cerevisiae including comprehensive iron metabolism network (BioModels MODEL1709260000), a genome-scale metabolic model of Saccharomyces cerevisiae S288C. It holds 1 reaction and 2 genes.
The model assigns no subsystems; reactions are grouped by the KEGG pathway of their KEGG reaction, so a group may be only a fragment of its pathway.

1. itaconate-CoA ligase (ADP-forming)
   ATP + CoA + itaconate ⇌ ADP + itaconyl-CoA + phosphate  (mitochondrion)
   Genes: LSC2 [YGR244C] and LSC1 [YOR142W]
   Evidence: PMID 9874242